H1-2 (Homo sapiens): relations recorded in Comparative Toxicogenomics Database
Pathway Commons computed the links between genes from records about chemicals. Many just mean that two genes share a chemical or a treatment in the cited papers.

H1-2 has its expression controlled by ESR2 [PMID 20884965]; NOG [PMID 27188386].
H1-2 is affected by (-)-demecolcine [PMID 23649840]; (-)-epigallocatechin 3-gallate [PMID 22079256]; 14-Deoxy-11,12-didehydroandrographolide [PMID 22101062]; 17beta-estradiol [PMID 17404688, 20106945, 21632981, 22217510]; 2,2',4,4'-Tetrabromodiphenyl ether [PMID 31675489]; 2,3,7,8-tetrachlorodibenzodioxine [PMID 20106945, 21632981]; 2,4-dibromophenyl 2,4,6-tribromophenyl ether [PMID 31675489]; 2-methylcholine [PMID 21179406]; 3,3',5,5'-tetrabromobisphenol A [PMID 31675489]; 5-aza-2'-deoxycytidine [PMID 17330099]; Arsenic Trioxide [PMID 15894607]; BKM120 [PMID 36139627]; Copper [PMID 20971185]; Enterolactone [PMID 19167446]; FR900359 [PMID 37730182]; Lactic Acid [PMID 30851411]; N(alpha)-methyl-L-tryptophan [PMID 31054353]; N,N,N',N'-tetrakis(2-pyridylmethyl)ethylenediamine [PMID 19013360]; N-Nitrosopyrrolidine [PMID 32234424]; adefovir pivoxil [PMID 25596134]; aflatoxin B1 [PMID 20106945, 27153756]; all-trans-retinoic acid [PMID 15894607, 16249480, 33167477]; alpha phellandrene [PMID 25075043]; aminoglutethimide [PMID 26102013]; antimycin A [PMID 33512557].
H1-2 is affected by aristolochic acid A [PMID 33212167]; atrazine [PMID 22378314]; benzo[a]pyrene [PMID 20064835, 20106945, 21632981, 22316170]; benzo[a]pyrene diol epoxide I [PMID 17944540, 20382639]; beta-naphthoflavone [PMID 19737606]; bisphenol A [PMID 29275510, 37567409, 37664457]; bisphenol F [PMID 34186270]; cadmium atom [PMID 35301059]; cadmium dichloride [PMID 25596134]; chloroacetaldehyde [PMID 25596134]; chloropicrin [PMID 26352163]; cidofovir anhydrous [PMID 25596134]; cisplatin [PMID 25596134, 27392435, 27594783]; clozapine [PMID 34122009]; cobalt dichloride [PMID 19320972, 19376846]; copper(II) sulfate [PMID 19549813]; cosmetic [PMID 33325755]; coumestrol [PMID 19167446]; crocidolite asbestos [PMID 18687144]; cyclosporin A [PMID 20106945, 25562108, 25596134, 27989131]; cytarabine [PMID 21198554]; decabromodiphenyl ether [PMID 31675489]; deguelin [PMID 33512557]; deoxynivalenol [PMID 31863870, 35307453]; diallyl trisulfide [PMID 34995734].
H1-2 is affected by dicrotophos [PMID 28302478]; dioxygen [PMID 25596134]; dorsomorphin [PMID 27188386]; doxorubicin [PMID 29803840]; endosulfan [PMID 26615145]; ethanol [PMID 23378141]; ethyl methanesulfonate [PMID 23649840]; fenofibrate [PMID 25596134]; fenpyroximate [PMID 33512557]; flame retardant [PMID 33325755]; genistein [PMID 20884965]; hydrogen peroxide [PMID 18951874]; ibuprofen [PMID 25596134]; iron dichloride [PMID 35984750]; isoflavones [PMID 16365062]; isotretinoin [PMID 20436886]; ivermectin [PMID 32959892]; lithium chloride [PMID 15711924]; metformin [PMID 25596134]; methylisothiazolinone [PMID 31629900]; norethisterone acetate [PMID 22217510]; paracetamol [PMID 21420995, 25596134]; perfluorooctanoic acid [PMID 33325755, 36326898]; phytoestrogen [PMID 33325755]; plasticiser [PMID 33325755].
H1-2 is affected by potassium chromate [PMID 22079256]; progesterone [PMID 17404688]; pyrimidifen [PMID 33512557]; quercetin [PMID 21632981]; rotenone [PMID 29955902, 33512557]; silicon dioxide [PMID 23806026, 25351596]; sotorasib [PMID 36139627]; sunitinib [PMID 31533062]; tebufenpyrad [PMID 33512557]; thapsigargin [PMID 22378314]; thifluzamide [PMID 33512557]; trametinib [PMID 36139627]; trichostatin A [PMID 26272509, 27188386]; troglitazone [PMID 19140230]; valproic acid [PMID 28001369, 29154799]; vandetanib [PMID 16052530]; vorinostat [PMID 17330099]; zoledronic acid [PMID 24714768, 25596134].